N-hydroxy-n-homo-methionine (cpd36479) in ModelSEED biochemistry

formula C5H10NO3RS, charge -1; SMILES CS*CC[C@H](NO)C(=O)[O-]

Synonyms: an L-N-hydroxypolyhomomethionine

MetaCyc N-hydroxy-n-homo-methionine

Formed in:
- O2 + Reduced flavin + N-homo-methionine <=> H2O + 2 H+ + Flavin + N-hydroxy-n-homo-methionine (rxn47304)
Consumed in:
- O2 + Reduced flavin + N-hydroxy-n-homo-methionine <=> H2O + H+ + Flavin + NN-dihydroxy-n-homo-methionine (rxn40838)